Adra1a (MGI:MGI:104773)
Organism: Mus musculus
Type: Gene Ontology causal activity model

Annotated activities:
- Adra1a has alpha1-adrenergic receptor activity; occurs in heart [mutant phenotype: PMID 12782680]
- Adra1a has alpha1-adrenergic receptor activity [direct assay: PMID 9630362]
- Adra1a acts causally upstream of or within cell growth involved in cardiac muscle cell development (occurs in cardiac muscle cell; occurs in heart) [genetic interaction: PMID 12782680]
- Adra1a acts causally upstream of or within positive regulation of heart rate by epinephrine-norepinephrine [genetic interaction: PMID 12782680]
- Adra1a acts causally upstream of or within adult heart development (results in development of heart) [genetic interaction: PMID 12782680]
- Adra1a acts causally upstream of or within norepinephrine-epinephrine vasoconstriction involved in regulation of systemic arterial blood pressure [mutant phenotype: PMID 12093905]
- Adra1a acts causally upstream of or within negative regulation of autophagy [direct assay: PMID 27994061]
- Adra1a acts causally upstream of or within adrenergic receptor signaling pathway (input Ptk2) [direct assay: PMID 27994061]
- Adra1a acts causally upstream of or within organ growth (occurs in heart) [genetic interaction: PMID 12782680]
- Adra1a acts causally upstream of or within negative regulation of Rho protein signal transduction [sequence orthology: PMID 18332105]
- Adra1a acts causally upstream of or within positive regulation of the force of heart contraction by epinephrine-norepinephrine [genetic interaction: PMID 12595294]
- Adra1a acts causally upstream of or within positive regulation of cardiac muscle hypertrophy [direct assay: PMID 27994061]
- Adra1a acts causally upstream of or within phospholipase C-activating G protein-coupled receptor signaling pathway [direct assay: PMID 9590558]
- Adra1a acts causally upstream of or within positive regulation of MAPK cascade [genetic interaction: PMID 12782680]
- Adra1a acts causally upstream of or within negative regulation of heart rate involved in baroreceptor response to increased systemic arterial blood pressure [mutant phenotype: PMID 12093905]
Other statements:
- Adra1a (located in membrane) [direct assay: PMID 9630362]